5alpha-stigmasta-7,Z-24(28)-dien-3-one (cpd23636) in ModelSEED biochemistry

formula C29H46O, charge 0, mass 410.0; SMILES C/C=C(/CC[C@@H](C)[C@H]1CC[C@H]2C3=CC[C@H]4CC(=O)CC[C@]4(C)[C@H]3CC[C@]12C)C(C)C; InChIKey XHRPJMCAEXVFFM-KADTVRCUSA-N

Synonyms: avenastenone; stigmasta-7,24(28)-dien-3-one, (5alpha,24Z)-

MetaCyc CPD-12915

Formed in:
- NAD + 4alpha-carboxy-stigmasta-7,24(241)-dien-3beta-ol <=> NADH + CO2 + 5alpha-stigmasta-7,Z-24(28)-dien-3-one (rxn22249, EC 1.1.1.-)
Consumed in:
- NADPH + H+ + 5alpha-stigmasta-7,Z-24(28)-dien-3-one <=> NADP + avenasterol (rxn22250, EC 1.1.1.-)